Pathway figure: Biosynthetic pathway of HAQs in P
Paper: Burkholderia pseudomallei, B. thailandensis, and B. ambifaria Produce 4-Hydroxy-2-Alkylquinoline Analogues with a Methyl Group at the 3 Position That Is Required for Quorum-Sensing Regulation  . Ludovic Vial, et al. J Bacteriol. 2008 Aug;190(15):5339-5352. PMC2493281, F1

Caption: (A) Biosynthetic pathway of HAQs in P. aeruginosa and HMAQs in Burkholderia. (B) Comparison of the P. aeruginosa PA14 (http://pseudomonas.com) region containing the pqsABCDE operon with the B. ambifaria AMMD region containing the hmqABCDEFG operon (http://burkholderia.com). Values represent identities/similarities between the different gene products of these operons. Searches for identity and similarity were performed using the BLAST algorithm (http://www.ncbi.nlm.nih.gov/BLAST/bl2seq/). a, indicates that, as reported in the text, HmqB exhibits identity/similarity only with the amino-terminal half of PqsB.
